Threonine and Lysine Metabolism in Saccharomyces cerevisiae S288C
Subsystem of OptFlux repository model iTO977, a genome-scale metabolic model of Saccharomyces cerevisiae S288C. It holds 1 reaction and 1 gene.

1. L-allo-threonine dehydrogenase (r253)
   NADP(+)_C21H28N7O17P3 + L-Allo-threonine_C4H9NO3 -> L-2-Amino-3-oxobutanoate_C4H7NO3 + NADPH_C21H30N7O17P3  (cytoplasm)
   Genes: ORA1 [YMR226C]